# 1'-Hydroxyversicolorone + NADPH + H+ + Oxygen <=> Versiconal hemiacetal acetate + NADP+ + H2O
KEGG reaction R10477

Equation
1'-Hydroxyversicolorone + NADPH + H+ + Oxygen <=> Versiconal hemiacetal acetate + NADP+ + H2O

Compounds
  H2O (C00001, H2O)
  NADPH (C00005, C21H30N7O17P3)
  NADP+ (C00006, C21H29N7O17P3)
  Oxygen (C00007, O2)
  H+ (C00080, H)
  1'-Hydroxyversicolorone (C20503, C20H16O8)
  Versiconal hemiacetal acetate (C20505, C20H16O9)

Substrate-product pairs
  NADPH / NADP+ (RC00001)
  1'-Hydroxyversicolorone / Versiconal hemiacetal acetate (RC03159)

Pathways
  Aflatoxin biosynthesis (map00254)
  Metabolic pathways (map01100)
  Biosynthesis of secondary metabolites (map01110)

Modules
  Aflatoxin biosynthesis, malonyl-CoA => aflatoxin B1 (M00937)

Orthologs
  hydroxyversicolorone monooxygenase (STCW, K24855)

Comment
  versiconal hemiacetal acetate synthase
